Organism: Homo sapiens

Regulation collected from pathway and interaction resources:
- PRKACA (cAMP-dependent protein kinase catalytic subunit alpha) inhibits (majority of sources) or activates [this gene product] [Cui2007, SIGNOR, Wang; PMID 10487978]
- PRKACB (cAMP-dependent protein kinase catalytic subunit beta) inhibits [this gene product] [SIGNOR; PMID 10487978]
- PRKACG (cAMP-dependent protein kinase catalytic subunit gamma) inhibits [this gene product] [SIGNOR; PMID 10487978]
- Signalling regulators without a cited paper, each inhibits [this gene product]: PPP1CA, PPP1CB, PPP1CC, PPP1R3A, PPP1R3B, PPP1R3C, PPP1R3D [Wang]
- Binding partners, no direction known: CALM3 [HINT, Wang; PMID 33961781, 35271311]; PHKB [HINT, HuRI; PMID 33961781]; SMAD9 [HPRD, SPIKE; PMID 15231748]

Intercellular roles and location: intracellular, plasma membrane
SIGNOR pathways: Glycogenolysis

Target: PHKA2
Identifier: P46019
Protein name: Phosphorylase b kinase regulatory subunit alpha, liver isoform